Drug: Isoflupredone acetate (USP)
KEGG drug D04627

Properties:
Formula: C23H29FO6
Exact mass: 420.1948
Mol weight: 420.4712

Efficacy:
Anti-inflammatory

Comment:
Same as: C14636

Cross-references:
CAS: 338-98-7
PubChem: 47206470
ChEBI: 34517
LigandBox: D04627
NIKKAJI: J5.683I
